SEED subsystem: Experimental - hydroxyproline metabolism

Functional roles, each with the reactions it catalyses.

Delta-1-pyrroline-5-carboxylate dehydrogenase (EC 1.5.1.12)
  rxn00183: H2O + NAD + L-Glutamate5-semialdehyde => NADH + L-Glutamate + 2 H+
  rxn00503: 2 H2O + NAD + 1-Pyrroline-5-carboxylate => NADH + L-Glutamate + H+
D-amino-acid oxidase (EC 1.4.3.3)
  rxn02071: O2 + D-Proline => H2O2 + H+ + 1-Pyrroline-2-carboxylate
  rxn02946: O2 + cis-4-Hydroxy-D-proline => H2O2 + H+ + 1-Pyrroline-4-hydroxy-2-carboxylate
Proline dehydrogenase (EC 1.5.99.8) (Proline oxidase)
  rxn02359: H+ + FADH2 + 3-Hydroxy-L-1-pyrroline-5-carboxylate => FAD + trans-4-Hydroxy-L-proline
  rxn09188: H+ + FADH2 + 1-Pyrroline-5-carboxylate => FAD + L-Proline
4-hydroxyproline epimerase (EC 5.1.1.8)
  rxn02360: trans-4-Hydroxy-L-proline <=> cis-4-Hydroxy-D-proline
1-pyrroline-4-hydroxy-2-carboxylate deaminase (EC 3.5.4.22)
  rxn01635: H2O + H+ + 1-Pyrroline-4-hydroxy-2-carboxylate <=> NH3 + 2,5-Dioxopentanoate
Ketoglutarate semialdehyde dehydrogenase (EC 1.2.1.26)
  rxn00196: H2O + NADP + 2,5-Dioxopentanoate => NADPH + 2-Oxoglutarate + 2 H+

Class: Experimental Subsystems